1-(11Z-eicosenoyl)-2-(9Z,12Z-octadecadienoyl)-sn-glycero-3-phosphocholine (cpd25209) in ModelSEED biochemistry

formula C46H86NO8P, charge 0, mass 811.0; SMILES CCCCC/C=C\C/C=C\CCCCCCCC(=O)O[C@H](COC(=O)CCCCCCCCC/C=C\CCCCCCCC)COP(=O)([O-])OCC[N+](C)(C)C; InChIKey KJDCENXZHMAYTN-VHWCKNCUSA-N

Synonyms: 1-(11Z-icosenoyl)-2-(9Z,12Z-octadecadienoyl)-sn-glycero-3-phosphocholine; 1-20:1-2-18:2-phosphatidylcholine; 20:1-18:2-PC; phosphatidylcholine (1-20:1-2-18:2)

MetaCyc CPD-8372

Formed in:
- H2O [inside] + ATP [inside] + 1-(11Z-eicosenoyl)-2-(9Z,12Z-octadecadienoyl)-sn-glycero-3-phosphocholine [inside] => ADP [inside] + Phosphate [inside] + H+ [inside] + 1-(11Z-eicosenoyl)-2-(9Z,12Z-octadecadienoyl)-sn-glycero-3-phosphocholine [outside] (rxn18300, EC 3.6.3.1)